Organism: Pseudomonas aeruginosa PAO1
Location: Cell inner membrane; Multi-pass membrane protein
General function: Involved in phosphoenolpyruvate-dependent sugar phosphotransferase system
Specific function: The phosphoenolpyruvate-dependent sugar phosphotransferase system (PTS), a major carbohydrate active -transport system, catalyzes the phosphorylation of incoming sugar substrates concomitant with their translocation across the cell membrane. This system is involved in galactitol transport

Reactions
Galactitol + Protein N(pi)-phospho-L-histidine <=> Galactitol 1-phosphate + Protein histidine
Galactitol + HPr - phosphorylated => Galactose 1-phosphate + HPr

Metabolites
Galactitol; Galactitol 1-phosphate; Galactose 1-phosphate; Phosphoenolpyruvic acid; Pyruvic acid

Gene Ontology
Component: cell part; integral to membrane; intrinsic to membrane; membrane part
Process: carbohydrate transport; establishment of localization; phosphoenolpyruvate-dependent sugar phosphotransferase system; transport

Protein: Galactitol permease IIC component (gatC, PA4482); also called EIIC-Gat, PTS system galactitol-specific EIIC component